UTP4 (cirrhosis, autosomal recessive 1A (cirhin))
Signalling relations curated in SPIKE. Organism: Homo sapiens.

- Interacts with: PRNP [PMID 18482256]